A drug group

Class
* Anti-allergic agent
* DG01541  Cysteinyl leukotriene receptor antagonist

Name of this drug group: Ablukast
KEGG drug group DG01244

Members
* D02739  Ablukast (USAN/INN)
* D02741  Ablukast sodium (USAN)
